MNXR135199: reaction in the MetaNetX namespace

Reaction: AH2 (MNXM1102421) + leucodopachrome (MNXM2390) = A (MNXM35) + L-dopaquinone (MNXM729106)
Not balanced or not checked.
Compounds:
- AH2 (MNXM1102421; seedM:cpd11610)
- leucodopachrome (MNXM2390; chebi:231766), C9H9NO4, charge 0, SMILES O=C([O-])[C@@H]1CC2=C(C=C(O)C(O)=C2)[NH2+]1
- A (MNXM35; chebi:13193), H4*, charge 0, SMILES [H][*]([H])([H])[H]
- L-dopaquinone (MNXM729106; chebi:57924), C9H9NO4, charge 0, SMILES [NH3+][C@@H](CC1=CC(=O)C(=O)C=C1)C(=O)[O-]

The same reaction in each source database:
- ModelSEED rxn06286: Dopaquinone + A = Leucodopachrome + AH2
